Tissue-specific Insulin Signaling in the Regulation of Metabolism and Aging
Tissue-specific Insulin Signaling in the Regulation of Metabolism and Aging. Jingjing Zhang, et al. IUBMB Life. ;66(7):485-495. PMC4140976, F1

The binding of insulin to its receptor on cell membrane results in insulin receptor (IR) tyrosine kinase activation and IR tyrosine phosphorylation. APPL1 functions as a piggyback protein that promotes IRS binding to the tyrosine phosphorylated IR, leading to IRS tyrosine phosphorylation and subsequent activation of the PI3K/PDK1/Akt signaling pathway. Activation of Akt promotes the phosphorylation and inhibition of TSC1/2, a negative regulator of the mTORC1 signaling pathway. Akt also phosphorylates many other cellular proteins and plays key roles in various cellular events. Tyrosine phosphorylation of IR promotes the association of the adaptor proteins Shc and Grb2 to the IR, leading to the activation of the RAS-RAF-MEK-ERK1/2 cascade, which is essential for cell growth, differentiation and protein synthesis.

Possible Homo sapiens genes, matched automatically to the figure's text: GRB2, APPL1, PDK1, TSC1, BAD, TSC2, RHEB, MTOR, ULK1, GRB10
